# C1x-C2a:C1z-*:C1z-C2y; C1x-C2x:*-*:C1x+C1z-C1x+C2y; C1z-C2y:C1x-*:C1a+C1x+C1x-C1a+C1x+C2x; C1z-C2y:O1a-*:C1x+C1x+C1y-C1x+C2a+C1y
KEGG reaction class RC02666 (atom-type changes at the reaction centre, the different atoms and the matched atoms)

Substrate-product pairs:
- (+)-beta-Caryophyllene / (+)-Caryolan-1-ol

Reactions:
- (+)-beta-Caryophyllene + H2O <=> (+)-Caryolan-1-ol (R09835)
